Relations of Homo sapiens SNAI2 in Comparative Toxicogenomics Database, through Pathway Commons
Gene-to-gene relations here were derived automatically, often by joining two papers through a shared chemical. They need not mean that one gene acts on the other.

SNAI2 controls expression of CDH1; CDH2; COL3A1 [PMID 33522089]; FN1 [PMID 33522089]; MMP3 [PMID 33522089]; MMP9 [PMID 33522089]; OCLN; VIM.
SNAI2 has its expression controlled by AHR [PMID 26971374]; CXCL8 [PMID 33396024]; ERBB2 [PMID 33396024]; ESR1 [PMID 35044086]; FOSL1 [PMID 35499148]; INS [PMID 28628672]; MIR34C [PMID 35499148]; MIR491 [PMID 24680928]; NCOA4; NOG [PMID 27188386]; TGFB1 [PMID 30165855, 31697999, 35366062]; TLN1 [PMID 29108245]; WNT7A [PMID 25174399]; YAP1.
SNAI2 has its state changed by TGFB1.
SNAI2 is affected by (+)-schisandrin B [PMID 31697999]; (S)-naringenin [PMID 30431227]; 17beta-estradiol [PMID 15955695, 22574217, 23557687, 25690688, 28844962, 30165855 and 4 more]; 17beta-hydroxy-5alpha-androstan-3-one [PMID 16541421, 29581250]; 2,3,7,8-tetrachlorodibenzodioxine [PMID 17586704, 20106945, 21632981, 24154488, 26971374]; 2,4-Dihydroxybenzophenone [PMID 27145024]; 3,3'-diindolylmethane [PMID 28844962]; 3-Nitrobenzanthrone [PMID 34036453]; 3-isobutyl-1-methyl-7H-xanthine [PMID 28628672]; 4-(N-nitrosomethylamino)-1-(3-pyridyl)butan-1-one [PMID 30236600]; 4-tert-octylphenol [PMID 27145024]; 5-aza-2'-deoxycytidine [PMID 17785578, 30125549]; 5-fluorouracil [PMID 26310874]; 9,9-bis(4-hydroxyphenyl)fluorene [PMID 31327139]; AM-251 [PMID 27936102]; Arsenic [PMID 33047385, 33396024]; Arsenic Trioxide [PMID 24680928, 25258189, 29274334, 30093655, 30983542]; BKM120 [PMID 36139627]; CGP 52608 [PMID 28238834]; Destruxin B [PMID 24434019]; Dictamnine [PMID 30266538]; Dithiothreitol [PMID 31873818]; Ginkgoic acid [PMID 33508304]; Honokiol [PMID 34973135]; LY294002 [PMID 30609689, 33396024].
SNAI2 is affected by Lactic Acid [PMID 30851411]; N(alpha)-methyl-L-tryptophan [PMID 31054353]; N-acetyl-L-cysteine [PMID 32687844]; N-methyl-4-phenylpyridinium [PMID 24810058]; N-methyl-N-nitrosourea [PMID 27221058]; Nicotine [PMID 23219715]; Nonylphenol [PMID 25690688]; PP2 [PMID 31873818, 35044086]; Resveratrol [PMID 21304978, 22692956, 23146760, 23557933, 25884904, 26310874]; S-(1,2-dichlorovinyl)-L-cysteine [PMID 35811015, 36576512]; SB 203580 [PMID 33396024]; Shikonin [PMID 37268198]; U0126 [PMID 21618587, 33396024]; Zinc deficiency [PMID 18593933]; acrylonitrile [PMID 30236600]; acteoside [PMID 33522686]; aflatoxin B1 [PMID 20106945, 27153756]; all-trans-retinoic acid [PMID 17038669, 20530235, 21934132, 23724009, 30093655, 31600526]; anthra[1,9-cd]pyrazol-6(2H)-one [PMID 33396024]; antimycin A [PMID 19304788, 33512557]; arachidonic acid [PMID 16704987]; belinostat [PMID 26272509, 27188386]; benzo[a]pyrene [PMID 15894712, 19770486, 21715664, 27221058, 27901495, 30236600 and 3 more]; benzo[a]pyrene diol epoxide I [PMID 20018196, 20382639]; bisphenol A [PMID 25181051, 25690688, 28844962, 29275510, 29718440, 30816183 and 3 more].
SNAI2 is affected by bisphenol F [PMID 28628672]; butan-1-ol [PMID 29432896]; butanal [PMID 26079696]; cadmium atom [PMID 35301059, 36321828]; calcitriol [PMID 21592394]; carbamazepine [PMID 25979313]; carboxy-PTIO [PMID 35985571]; chloropicrin [PMID 26352163, 28476498]; chlorpyrifos [PMID 32956863]; chromium(6+) [PMID 23518002]; chrysin [PMID 24122885]; ciprofloxacin [PMID 26947806]; cisplatin [PMID 19561079, 21618587]; colforsin daropate hydrochloride [PMID 30983542]; cordycepin [PMID 35732609, 35774120]; coumarin [PMID 32578917]; crocidolite asbestos [PMID 28056339]; curcumin [PMID 19573523]; cyclosporin A [PMID 20106945, 22416070, 27989131, 33631201]; cytarabine [PMID 21198554]; deguelin [PMID 33512557]; delphinidin [PMID 29451351]; dexamethasone [PMID 28628672]; diallyl trisulfide [PMID 28574600]; dimethyl sulfoxide [PMID 35366062].
SNAI2 is affected by dioxygen [PMID 28574600, 30266538]; dorsomorphin [PMID 27188386]; doxorubicin [PMID 29803840]; embelin [PMID 24694877]; endosulfan [PMID 22677888, 32413665]; erlotinib hydrochloride [PMID 29274334]; fenpyroximate [PMID 33512557]; flavonol [PMID 27600294]; formaldehyde [PMID 28937961, 30236600]; fulvestrant [PMID 25690688, 27145024, 28844962]; galaxolide [PMID 34687775]; genistein [PMID 33396024]; gingerol [PMID 32926756]; hydrogen peroxide [PMID 22580338, 33522089]; indometacin [PMID 16984733, 28628672]; isoorientin [PMID 34019859]; isoprene [PMID 30236600]; isovitexin 8-C-beta-glucoside [PMID 30609689]; ketamine [PMID 28331066]; lapatinib [PMID 33396024]; leflunomide [PMID 28988120]; lificiguat [PMID 28574600]; lipopolysaccharide [PMID 35811015]; lithium chloride [PMID 35985571]; mangiferin [PMID 23707762].
SNAI2 is affected by mercury dibromide [PMID 26272509, 27188386]; methylmercury chloride [PMID 26272509, 28001369]; nickel dichloride [PMID 22648416]; niclosamide [PMID 25174399, 36870549]; oridonin [PMID 30243739]; p-cresol sulfate [PMID 31873818]; palbociclib [PMID 22869556]; panobinostat [PMID 26272509, 27188386]; paracetamol [PMID 21420995, 29067470, 33387578]; perfluorononanoic acid [PMID 32588087]; perfluorooctanoic acid [PMID 36326898]; phenobarbital [PMID 19159669]; phenylmercury acetate [PMID 26272509, 27188386]; plerixafor [PMID 28844962]; polyphenol [PMID 31995279]; pyrimidifen [PMID 33512557]; quartz [PMID 35499148]; quercitrin [PMID 25193878]; reparixin [PMID 33396024]; rotenone [PMID 19304788, 33512557]; sodium arsenite [PMID 28336213, 31120745, 34032870]; sorafenib [PMID 24434019]; sotorasib [PMID 36139627]; stattic [PMID 33396024]; succimer [PMID 26378955].
SNAI2 is affected by sulforaphane [PMID 31838189]; tebufenpyrad [PMID 33512557]; temozolomide [PMID 31758290]; tert-butyl hydroperoxide [PMID 15336504]; testosterone [PMID 21592394]; thifluzamide [PMID 33512557]; thymoquinone [PMID 35774120]; trametinib [PMID 36139627]; triacsin C [PMID 16704987]; trichostatin A [PMID 24935251, 26272509, 27188386]; triclosan [PMID 28844962]; urethane [PMID 28818685]; valproic acid [PMID 23179753, 24383497, 24896083, 24935251, 25979313, 26272509 and 4 more]; vorinostat [PMID 26272509, 27188386]; zearalenone [PMID 28965971].
SNAI2 is in a complex with AHR; CDH1; RORA.